mevalonate pathway I (eukaryotes and bacteria)

Organisms with evidence: Vitis vinifera, Arabidopsis thaliana, Catharanthus roseus
Source: PlantCyc 17.0

Identifier: PWY-922
Pathway class: Mevalonate Pathways
Part of: superpathway of geranylgeranylpyrophosphate biosynthesis I (via mevalonate)
Expected taxonomic range: Metazoa; Fungi; Bacteria; Viridiplantae
References: PMID 15796607, 9484444, 10344201, 10794536, 7958957, 15618432, 10333388, 8566777, 12736259, 12735695, 10584331, 15233626, 8123686, 1685759, 9885152, 16270656, 12353619

Summary:
General Information: The biosynthesis of 3-methylbut-3-en-1-yl pyrophosphate (IPP) occurs via two distinct routes: the mevalonate pathway I (eukaryotes and bacteria) (MVA pathway, this pathway) and the methylerythritol phosphate pathway I (MEP pathway). In the former, IPP is synthesized from the condensation of three acetyl-CoA molecules; General background: The biosynthesis of isopentenyl pyrophosphate (IPP) occurs via two distinct routes: the mevalonate pathway (MVA pathway, this pathway) and the methylerythritol phosphate pathway I (MEP pathway) [PMID 10584331]. In the former, IPP is synthesized from the condensation of three acetyl-CoA molecules; in contrast the MEP pathway occurs via the condensation of pyruvate and D-glyceraldehyde 3-phosphate. For many years, the MVA pathway was considered to be the sole source of IPP in all living organisms, however, several inconsistencies led to the discovery of the MEP pathway in bacteria and plants. In the latter the MVA pathway is located in the cytosol whilst the MEP pathway is found in plastids [PMID 12735695]. In eukaryotic cells, the mevalonate pathway leads to phytosterol biosynthesis (plants), superpathway of ergosterol biosynthesis I and dolichols via the formation of farnesyl diphosphate (FPP). IPP from this pathway is also used to synthesize cytosolic geranylgeranyl diphosphate (GGPP) which is used (along with FPP) for the prenylation of proteins. In plants, the mevalonate pathway is also a source of isoprene units for the biosynthesis of a variety of terpenoids (cytokinins, brassinosteroids, sesquiterpenes, polyprenoids). However, the MVA pathway appears not to function independently from the MEP pathway but rather interacts through metabolic cross-talk [PMID 12736259]. About the pathway: This pathway described as mevalonat pathway displays the enzymatic steps that lead to mevalonate and the further conversion towards dimethylallyl pyrophosphate (DMPP) one of the crucial intermediates that give rise to several terpenoid and plant hormone pathways. Most of the enzymes characterized in Arabidopsis thaliana from this pathway have been demonstrated to be fully functional, largely through functional complementation of bacterial and yeast mutant strains. The first enzyme of the pathway, i.e. acetoacetyl (AcAc)-CoA thiolase (AACT; EC 2.3.1.9) that catalyzes the condensation of two acetyl-CoA to form acetoacetyl-CoA has not yet been identified in Arabidopsis. The following enzyme hydroxymethylglutaryl-CoA synthase (HMGS) catalyzes the formation of the thermodynamically favourable aldol condensation of one molecule of AcAc-CoA with acetyl-CoA to form one molecule of S-HMG-CoA [PMID 8566777]. The proposal that the conversion from acetyl-CoA to hydroxymethylglutaryl-CoA comprising two enzymatic steps is carried out by a single enzyme [PMID 1685759] [PMID 8123686] was not confirmed as the yeast mutant deficient in acetoacetyl-CoA thiolase could not be functionally complemented. The isolation and characterization of hydroxymethylglutaryl-CoA synthase from Brassica juncea indicates that those conversions are conducted by two independent proteins [PMID 15233626]. The last enzymatic step to form mevalonate is accomplished by hydroxymethylglutaryl-CoA (HMG-CoA) reductase, which are encoded in Arabidopsis by two genes HMG1 and HMG2 from which HMG1 forms two isoforms, HMGR1S and HMGR1L [PMID 10333388]. The enzyme is located within the Endoplasmatic Reticulum (ER) but has also been found within new and so far unidentified vesicular structures in the cytoplasm and within the vacuole of differentiated cotyledon cells [PMID 15618432]. The remaining steps towards DMPP comprise two phosphorylation steps to convert mevalonate to mevalonate-5-diphosphate [PMID 7958957] [PMID 10794536]. Following the ATP-dependent decarboxylation of mevalonate-5-diphosphate to generate isopentenyl-pyrophosphate (IPP) [PMID 10344201] the final enzyme of the pathway, isopentenyl-diphosphate delta-isomerase encoded by two genes (IPP1, IPP2) forms dimethylallyl pyrophosphate (DMPP) [PMID 9484444].

Steps:
1. 2 acetyl-CoA <=> acetoacetyl-CoA + coenzyme A (EC 2.3.1.16, 2.3.1.9; ACETYL-COA-ACETYLTRANSFER-RXN)
   enzyme: acetoacetyl-CoA thiolase [Arabidopsis thaliana], encoded by AACT1 (AT5G47720); evidence: PMID 22332816. Note: AACT1 has acetoacetyl-CoA thiolase activity based on its ability to complement a yeast Δerg10 mutant and in vitro assays using recombinant protein. Compared to its Arabidopsis ortholog AACT2, it has a 6-fold lower catalytic efficiency in vitro (kcat of 87 +/- 5 vs. 503 +/- 26 min -1). In Arabidopsis, acetoacetyl-CoA thiolases plays a major role in providing the necessary acetoacetyl-CoA for the cytosolic mevalonate pathway for isoprenoid production. However, given its higher catalytic efficiency and higher level of protein expression throughout much of the plant, AACT2 appears to be the dominant enzyme in vivo. Consistent with this hypothesis RNAi plants with reduced levels of AACT2 have root phytosterol profiles that differ both qualitatively and quantitatively from wild type plants and accompanying phenotypic abornmalities such as decreased cell number, decreased cell size, increased sterility, and reduced seed yield. In addition, aact2 mutants have defects in embryogenesis and male gamete formation. Meanwhile, aact1 mutant plants appear normal and have no obvious aberrant phenotypes. AACT1 promoter GUS experiments suggest that AACT1 expression is likely highest in the vascular system of various organs.
   enzyme: acetoacetyl-CoA thiolase [Arabidopsis thaliana], encoded by AACT2 (AT5G48230); evidence: PMID 22332816. Note: AACT2 has acetoacetyl-CoA thiolase activity based on its ability to complement a yeast Δerg10 mutant and in vitro assays using recombinant protein. Compared to its Arabidopsis ortholog, AACT1, it has a 6-fold higher catalytic efficiency in vitro (kcat of 503 +/- 26 vs. 87 +/- 5 min -1). In Arabidopsis, this enzyme likely plays a major role in providing the necessary acetoacetyl-CoA for the cytosolic mevalonate pathway for isoprenoid production. Consistent with this hypothesis RNAi plants with reduced levels of AACT2 have root phytosterol profiles that differ both qualitatively and quantitatively from wild type plants and accompanying phenotypic abornmalities such as decreased cell number, decreased cell size, increased sterility, and reduced seed yield. In addition, aact2 mutants have defects in embryogenesis and male gamete formation. The transcript expression pattern of AACT2 correlates with many of the observed phenotypic defects as high levels of AACT2 promoter-driven GUS expression can be detected in root tips, top stems, young leaves, and anthers. Its protein levels also seem to be higher that that of AACT1 in most parts of the plant.
2. acetoacetyl-CoA + H2O + acetyl-CoA => H+ + coenzyme A + (S)-3-hydroxy-3-methylglutaryl-CoA (EC 2.3.3.10; HYDROXYMETHYLGLUTARYL-COA-SYNTHASE-RXN)
   enzyme: 3-hydroxy-3-methylglutaryl coenzyme A synthase [Arabidopsis thaliana], encoded by BAP1 (AT4G11820); evidence: PMID 8566777, 1685759, 8123686, 15233626. Note: The Arabidopsis thaliana BAP1 gene was heterologously expressed in the Saccharomyces cerevisiae erg11 (deficient in hydroxymethylglutaryl-CoA synthase (HMGS) activity) and erg10 (deficient in acetyl-CoA C-acetyltransferase (AACT) activity). The Arabidopsis gene was only able to complement the erg11 mutation and is therefore thought to only have HMGS activity, although it had been previously postulated that in plants both reactions were catalyzed by a single enzyme. The isolation and characterization of hydroxymethylglutaryl-CoA synthase from Brassica juncea demonstrates that the two consecutive steps are carried out by two independent proteins.
3. 2 H+ + 2 NADPH + (S)-3-hydroxy-3-methylglutaryl-CoA <=> 2 NADP+ + coenzyme A + (R)-mevalonate (EC 1.1.1.34; 1.1.1.34-RXN)
   enzyme: 3-hydroxy-3-methylglutaryl coenzyme A reductase [Arabidopsis thaliana], encoded by HMG1 (AT1G76490); located in endoplasmic reticulum lumen, vacuole, cytoplasm; evidence: PMID 2649893, 15618432. Note: The Arabidopsis thaliana HMG1 gene was heterologously expressed in the Saccharomyces cerevisiae hmg- (this strain lacks both hydroxymethylglutaryl-CoA (HMG-CoA) reductase isozymes and is therefore devoid of HMG-CoA reductase activity). The Arabidopsis gene was only able to complement the hmg- mutation and is therefore thought to only have HMG-CoA reductase activity. The HMG1 was found within the ER, and bound to sperical structures located in the cytoplasm and within the central vacuole of differentiating cotyledon cells
4. (R)-mevalonate + ATP <=> H+ + (R)-5-phosphomevalonate + ADP (EC 2.7.1.36; MEVALONATE-KINASE-RXN)
   enzyme: mevalonate kinase [Catharanthus roseus], gene not recorded; evidence: PMID 10221996. Note: A protein with mevalonate kinase activity was partially purified from cell suspension cultures of catharanthus roseus.
   enzyme: mevalonate kinase [Arabidopsis thaliana], encoded by MVK (AT5G27450); evidence: PMID 10794536, 7958957. Note: The Arabidopsis thaliana MVK gene was heterologously expressed in two Saccharomyces cerevisiae mutant strains, the temperature-sensitive mutant AO123 (MATα, erg12-1, ura3-1) and a strain containing a disrupted erg12 copy. The Arabidopsis gene restored growth for both strains albeit not to wildtype levels. Mevalonate kinase activity was also detected when the Arabidopsis gene was heterologously expressed in E. coli.
5. (R)-5-phosphomevalonate + ATP <=> (R)-mevalonate pyrophosphate + ADP (EC 2.7.4.2; PHOSPHOMEVALONATE-KINASE-RXN)
   enzyme: phosphomevalonate kinase [Catharanthus roseus], gene not recorded; evidence: PMID 10221996. Note: A protein with phosphomevalonate kinase activity was partially purified from cell suspension cultures of catharanthus roseus. The assay used to determine phosphomevalonate kinase activity is not very accurate as 5-phosphomevalonate acts as a substrate for non-specific phosphatases, thereby competing for the kinase reaction.
6. (R)-mevalonate pyrophosphate + ATP => phosphate + CO2 + 3-methylbut-3-en-1-yl pyrophosphate + ADP (EC 4.1.1.33; DIPHOSPHOMEVALONTE-DECARBOXYLASE-RXN)
   enzyme: mevalonate diphosphate decarboxylase [Arabidopsis thaliana], gene not recorded; evidence: PMID 10344201. Note: The Arabidopsis thaliana MVK gene was heterologously expressed in two Saccharomyces cerevisiae mutant strains, the temperature-sensitive mutant MN19-34 (MATα, erg19-34, ura3-1, trp1-1) and a strain containing a disrupted erg19 copy. The Arabidopsis gene restored growth for both strains albeit not to wildtype levels. The protein is therefore thought to act as mevalonate diphosphate decarboxylase in the mevalonate pathway. Yeast two-hybrid studied showed that the protein forms a homodimeric complex. Incidentally, it was also shown to be able to interact with its Saccharomyces homolog to form a heterodimer.
7. 3-methylbut-3-en-1-yl pyrophosphate <=> prenyl pyrophosphate (EC 5.3.3.2; IPPISOM-RXN)
   enzyme: isopentenyl diphosphate isomerase [Arabidopsis thaliana], encoded by IPP2 (AT3G02780); evidence: PMID 9484444, 18303110. Note: The Arabidopsis thaliana IPP2 gene was heterologously expressed in E. coli. Clarified crude extracts containing IPP2 were shown to possess isopentenyl diphosphate (IPP) isomerase activity, well above background levels. This enzyme allows for the interconversion of IPP with dimethylallyldiphosphate (DMAPP). There is genetic evidence that this protein functions in the mevalonate pathway I (eukaryotes and bacteria) but not the MEP biosynthetic pathway.
   enzyme: isopentenyl-diphosphate delta-isomerase [Arabidopsis thaliana], encoded by IPP2 (AT3G02780); evidence: PMID 9484444, 18303110. Note: The Arabidopsis thaliana IPP2 gene was heterologously expressed in E. coli. Clarified crude extracts containing IPP2 were shown to possess isopentenyl diphosphate (IPP) isomerase activity, well above background levels. This enzyme allows for the interconversion of IPP with dimethylallyldiphosphate (DMAPP). There is genetic evidence that this protein functions in the mevalonate pathway I (eukaryotes and bacteria) but not the MEP biosynthetic pathway.
   enzyme: isopentenyl pyrophosphate isomerase [Capsicum annuum], gene not recorded. Note: The enzyme was isolated by affinity chromatography and purified to homogeneity from Capsicum chromoplasts. In chromoplasts, this protein behaves as an intergral component of the phytoene synthase complex involved in superpathway of carotenoid biosynthesis in plants. The enzyme is devoid of prenyltransferase activity.
   enzyme: isopentenyl diphosphate isomerase [Arabidopsis thaliana], encoded by IPP1 (AT5G16440); evidence: PMID 9484444, 18303110. Note: The Arabidopsis thaliana IPP1 gene was heterologously expressed in E. coli. Clarified crude extracts containing IPP1 were shown to possess isopentenyl diphosphate (IPP) isomerase activity, well above background levels. This enzyme allows for the interconversion of IPP with dimethylallyldiphosphate (DMAPP). There is genetic evidence that this protein functions in the mevalonate pathway I (eukaryotes and bacteria) but not the MEP biosynthetic pathway.
   enzyme: isopentenyl-diphosphate delta-isomerase [Arabidopsis thaliana], encoded by IPP1 (AT5G16440); evidence: PMID 9484444, 18303110. Note: The Arabidopsis thaliana IPP1 gene was heterologously expressed in E. coli. Clarified crude extracts containing IPP1 were shown to possess isopentenyl diphosphate (IPP) isomerase activity, well above background levels. This enzyme allows for the interconversion of IPP with dimethylallyldiphosphate (DMAPP). There is genetic evidence that this protein functions in the mevalonate pathway I (eukaryotes and bacteria) but not the MEP biosynthetic pathway.

Genes (7): AACT1, AACT2, BAP1, HMG1, MVK, IPP2, IPP1
